NDUFV2 (Homo sapiens): relations recorded in Comparative Toxicogenomics Database
Pathway Commons computed the links between genes from records about chemicals. Many just mean that two genes share a chemical or a treatment in the cited papers.

NDUFV2 has its expression controlled by PON1 [PMID 21673326].
NDUFV2 has its state changed by AQP7 [PMID 11972053, 32406909]; AQP9 [PMID 11972053, 19341753, 32406909]; AS3MT [PMID 28537708, 32406909]; CTSL [PMID 23968587, 32406909]; GSTO1 [PMID 16930657, 32406909]; PNP [PMID 12928150, 19248796, 32406909]; SLCO1B1 [PMID 16479312, 32406909].
NDUFV2 is affected by (-)-epigallocatechin 3-gallate [PMID 22079256]; 4,4'-sulfonyldiphenol [PMID 31945527]; Aflatoxin B2 alpha [PMID 30157460]; BKM120 [PMID 36139627]; Delta(9)-tetrahydrocannabinol [PMID 32103029]; Resveratrol [PMID 24365713]; Zinc deficiency [PMID 15984569]; aflatoxin B1 [PMID 27153756, 30157460]; arsenite(3-) [PMID 32406909]; azoxystrobin [PMID 33512557]; benzo[a]pyrene [PMID 30157460]; bisphenol A [PMID 22649256, 28582417, 29275510, 30248606, 37567409, 38021376]; cadmium atom [PMID 33040242, 35301059]; dicrotophos [PMID 28302478]; disodium selenite [PMID 18175754]; doxorubicin [PMID 29803840]; isotretinoin [PMID 20436886]; ivermectin [PMID 32959892]; lipopolysaccharide [PMID 31059760]; methyl methanesulfonate [PMID 23649840]; paracetamol [PMID 29067470, 31059760]; picoxystrobin [PMID 33512557]; potassium chromate [PMID 22079256]; rotenone [PMID 33512557]; sotorasib [PMID 36139627].
NDUFV2 is affected by sunitinib [PMID 31533062]; thapsigargin [PMID 22378314]; trametinib [PMID 36139627]; tunicamycin [PMID 22378314]; valproic acid [PMID 19135101, 29154799].
NDUFV2 is in a complex with G3BP1.